Reaction: 4 hexadecanoate + 2 hexacosanoate + 6 octadecanoate + 3 tetradecanoate + 54 octadecenoate + 2 zymosterol + 131 hexadecenoate = 2 zymosterol ester, yeast-specific + 200 H2O
Not balanced or not checked.

The same reaction in each source database:
- ModelSEED: H2O + 0.01 zymosterol ester, yeast-specific = H+ + 0.02 Palmitate + 0.03 ocdca + 0.01 Zymosterol + 0.015 Myristic acid + 0.655 hexadecenoate + 0.01 hexacosanoate + 0.27 octadecenoate

Names: zymosterol ester hydrolase, yeast-specific; ZYMSTESTH_SC; zymosterol ester hydrolase, yeast-specific (extracellular); ZYMSTESTH_SCe

Source identifiers: ModelSEED rxn13417, ModelSEED rxn30449
MetaNetX MNXR144868
